MNXR142649: R group artificial flux

Reaction: 8 FADH2 [side 1] + 8 Vaccenyl coenzyme A [side 2] = 8 FAD [side 1] + 9 R group 3 Coenzyme A homo sapiens [side 2]
Not balanced or not checked. Transport between compartments.
Compounds:
- FADH2 (MNXM1105762; chebi:58307), C27H33N9O15P2, charge -2, SMILES CC1=CC2=C(C=C1C)N(C[C@H](O)[C@H](O)[C@H](O)COP(=O)([O-])OP(=O)([O-])OC[C@H]1O[C@@H](N3C=NC4=C3N=CN=C4N)[C@H](O)[C@@H]1O)C1=C(N2)C(=O)NC(=O)N1
- Vaccenyl coenzyme A (MNXM4868; biggM:vacccoa), C39H68N7O17P3S, charge 0, SMILES CCCCCC/C=C\CCCCCCCCCC(=O)SCCN=C(O)CCN=C(O)C(O)C(C)(C)COP(=O)(O)OP(=O)(O)OC[C@H]1O[C@@H](N2C=NC3=C(N)N=CN=C32)[C@H](O)[C@@H]1OP(=O)(O)O
- FAD (MNXM1364149; chebi:57692), C27H33N9O15P2, charge 0, SMILES CC1=CC2=C(C=C1C)N(C[C@H](O)[C@H](O)[C@H](O)COP(=O)(O)OP(=O)(O)OC[C@H]1O[C@@H](N3C=NC4=C3N=CN=C4N)[C@H](O)[C@@H]1O)C1=NC(=O)NC(=O)C1=N2
- R group 3 Coenzyme A homo sapiens (MNXM6416; biggM:R3coa_hs)

The same reaction in each source database:
- BiGG ARTFR33 (R group artificial flux): Flavin adenine dinucleotide oxidized [mitochondrion] + 1.125 R group 3 Coenzyme A homo sapiens [cytosol] = Flavin adenine dinucleotide reduced [mitochondrion] + Vaccenyl coenzyme A [cytosol]
